Hepatic lipid metabolic pathways investigated in this study
PMC6139616

Text mining of the figure suggests these Homo sapiens genes: DROSHA, TG, FASN, UGT1A3, ACLY, HMGCR, CPT1A
